ZNF112: pathway-derived functional interactions
Reactome functional interaction network. Organism: Homo sapiens.

ZNF112 is acted on by [expression control] SIX5.